LGMN: pathway-derived functional interactions
Reactome functional interaction network. Organism: Homo sapiens.

- LGMN acts on [catalysis] CD74, CUBN, GC, HLA-DPA1, HLA-DPB1, HLA-DQA1, HLA-DQA2, HLA-DQB1, HLA-DQB2, HLA-DRA, HLA-DRB1, HLA-DRB3, HLA-DRB4, HLA-DRB5, TLR7, TLR9.